Relations of Homo sapiens ULK3 in Comparative Toxicogenomics Database, through Pathway Commons
Gene-to-gene relations here were derived automatically, often by joining two papers through a shared chemical. They need not mean that one gene acts on the other.

ULK3 has its expression controlled by INS [PMID 28628672]; TGFB1 [PMID 30165855].
ULK3 is affected by (-)-epigallocatechin 3-gallate [PMID 22079256]; 17beta-estradiol [PMID 30165855]; 3-isobutyl-1-methyl-7H-xanthine [PMID 28628672]; CGP 52608 [PMID 28238834]; FR900359 [PMID 37730182]; Lactic Acid [PMID 30851411]; N(alpha)-methyl-L-tryptophan [PMID 31054353]; aflatoxin B1 [PMID 22100608]; all-trans-retinoic acid [PMID 33167477]; amiodarone [PMID 19774075]; aristolochic acid A [PMID 33212167]; benzo[a]pyrene [PMID 27901495]; bisphenol F [PMID 28628672]; caffeine [PMID 35688186]; cisplatin [PMID 27392435]; cobalt dichloride [PMID 19320972]; cyclosporin A [PMID 20106945]; dexamethasone [PMID 28628672]; indometacin [PMID 28628672]; paracetamol [PMID 22230336]; perfluorohexanesulfonic acid [PMID 25812627]; perfluorononanoic acid [PMID 25812627]; perfluorooctane-1-sulfonic acid [PMID 25812627, 37528559]; perfluorooctanoic acid [PMID 25812627]; potassium chromate [PMID 22079256].
ULK3 is affected by sodium arsenite [PMID 21925251]; sunitinib [PMID 31533062]; valproic acid [PMID 25979313, 29154799].
ULK3 is in a complex with RORA.